5-phospho-alpha-D-ribose 1-diphosphate biosynthesis in Pseudomonas paraeruginosa (strain DSM 24068 / PA7) (Pseudomonas aeruginosa (strain PA7))

Class: Metabolic intermediate biosynthesis

Sub-pathway: 5-phospho-alpha-D-ribose 1-diphosphate from D-ribose 5-phosphate (route II)
Step 3 of 3: Ribose 1,5-bisphosphate phosphokinase PhnN, gene phnN (PSPA7_1756), UniProt A6V255, EC 2.7.4.23
  alpha-D-ribose 1,5-bisphosphate + ATP = 5-phospho-alpha-D-ribose 1-diphosphate + ADP [RHEA:20109]
  Function: Catalyzes the phosphorylation of ribose 1,5-bisphosphate to 5-phospho-D-ribosyl alpha-1-diphosphate (PRPP).
  Evidence for the pathway: by sequence model
